Possible Homo sapiens genes, matched automatically to the figure's text: IL10, IL5, IL4, IL13, IL9

Caption: IL, interleukin; TH1, T-helper type 1; TGF-β, transforming growth factor β; TNF-α, tumor necrosis factor-alpha.
Paper: Interactions between helminths and tuberculosis infections: Implications for tuberculosis diagnosis and vaccination in Africa. Simeon I. Cadmus, et al. PLoS Negl Trop Dis. 2020 Jun;14(6):e0008069. PMC7272205, F1
Pathway figure: Interactions between helminths and tuberculosis infections: Implications for tuberculosis diagnosis and vaccination in Africa
